A lipid-related gene of Rattus norvegicus (LIPID MAPS Proteome Database).

EC Number: 1.14.13.15
Summary: mitochondrial enzyme with both vitamin D3 25-hydroxylase and cholesterol 26-hydroxylase activities [RGD, Feb 2006]
Catalytic Activity: 5-beta-cholestane-3-alpha,7-alpha,12-alpha- triol + 3 NADPH + 3 O(2) = (25R)-3-alpha,7-alpha,12-alpha- trihydroxy-5-beta-cholestan-26-oate + 3 NADP(+) + 4 H(2)O.
Cofactor: Name=heme; Xref=ChEBI:CHEBI:30413; Evidence= ;
Function: Catalyzes the first step in the oxidation of the side chain of sterol intermediates; the 27-hydroxylation of 5-beta- cholestane-3-alpha,7-alpha,12-alpha-triol. Has also a vitamin D3- 25-hydroxylase activity.
Pathway: Hormone biosynthesis; cholecalciferol biosynthesis.
Similarity: Belongs to the cytochrome P450 family
Subcellular Location: Mitochondrion membrane.
Tissue Specificity: Expressed in liver, hepatoma, kidney, ovary and epithelial cells of blood vessels.
KEGG pathways: Metabolic pathways; PPAR signaling pathway; Primary bile acid biosynthesis
BioCyc pathways: bile acid biosynthesis, neutral pathway
Reactome pathways: Bile acid and bile salt metabolism; Biological oxidations; Cytochrome P450 - arranged by substrate type; Endogenous sterols; Metabolism; Metabolism of lipids and lipoproteins; Phase 1 - Functionalization of compounds; Synthesis of bile acids and bile salts; Synthesis of bile acids and bile salts via 24-hydroxycholesterol; Synthesis of bile acids and bile salts via 27-hydroxycholesterol; Synthesis of bile acids and bile salts via 7alpha-hydroxycholesterol
GO function: cholestanetriol 26-monooxygenase activity (IEA); cholesterol 26-hydroxylase activity (IDA); heme binding (IEA); iron ion binding (IEA); vitamin D3 25-hydroxylase activity (IDA)
GO process: calcitriol biosynthetic process from calciol (IDA); cholesterol metabolic process (IDA); steroid catabolic process (TAS)
GO component: mitochondrial envelope (IDA); mitochondrial inner membrane (IEA); mitochondrion (IDA)
Domains: Cytochrome P450; Cytochrome P450, E-class, group I; Cytochrome P450, conserved site

Together, these records describe Cyp27a1, cytochrome P450, family 27, subfamily a, polypeptide 1 (Rattus norvegicus).